Operon: ygaM
Species: Escherichia coli K-12 MG1655
Database: RegulonDB 14.5
Location: 2800146-2800475, forward strand
Promoter sequences: the transcription start is the capital letter

Genes in order:
1. ygaM (b2672): tail-anchored inner membrane protein YgaM

Transcription units:
- ygaM, from promoter ygaMp, start -25 from ygaM, sequence aaaagtccataaagccgcgatgaacctcagttaagaaaattatggtctacactgaaaattAcatcgaattctaatggggga. Weak evidence.
